LRRC8D (leucine rich repeat containing 8 family, member D)
Signalling relations curated in SPIKE. Organism: Homo sapiens.

- Interacts with: EXOSC4 (IP) [PMID 15231747, 16189514]